Hypothetical model for SWAP-70 function in mast cell FcERI signaling
SWAP-70 regulates mast cell FcεRI-mediated signaling and anaphylaxis. Raja Rajeswari Sivalenka, et al. Eur J Immunol. ;38(3):841-854. PMC2954288, Figure 10

Hypothetical model for SWAP-70 function in mast cell FcεRI signaling. For more discussion see text. Several of the processes indicated here occur at the cytoplasmic membrane, and there are certainly levels of crosstalk between these processes that are not illustrated. The LAT-Ras-ERK pathway is adopted from Gu et al., 2001. The Akt-mediated inhibitory effect of SWAP-70 on ERK cannot be less potent than the stimulatory effect of SWAP-70 through LAT on ERK, for ERK becomes hyperactivated in the absence of SWAP-70. It cannot be excluded that SWAP-70 also acts directly on PLCγ, ERK, Akt, and/or PI3K. SWAP-70 inhibition of the negative effect of IL4 on PI3K supports PI3K activity. Based on our earlier reports, we hypothesize that many or all of the effects of SWAP-70 shown here are exercised through control of RhoGTPases and F-actin rearrangements of membrane-proximal cytoskeletal structures and their associated signaling molecules.

Text mining of the figure suggests these Homo sapiens genes: LAT, IL4, IL4R, CAT
